A mathematical model

Compartments: cell (size 1)

Species
- Ifng: initial 100; fixed
- II: initial 0; fixed
- d1: initial 0; fixed
- d2: initial 0; fixed
- d3: initial 0; fixed
- d4: initial 0; fixed
- STAT1Dc: symbol Stat1Pd; initial 0; fixed
- STAT1Dn: symbol Stat1Pdn; initial 0; fixed
- i1: initial 0; fixed
- i2: initial 0; fixed
- i3: initial 0; fixed
- i4: initial 0; fixed
- j1: initial 0; fixed
- j2: initial 0; fixed
- j3: initial 0; fixed
- j4: initial 0; fixed
- Ir: initial 0.00131284; fixed
- STAT1Uc: symbol Stat1U; initial 0.907502; fixed
- STAT1Un: symbol Stat1Un; initial 0.914104; fixed
- SOCS1: symbol mRNA; initial 0.208345; fixed
- STAT1 (observed): symbol Stat1ex; initial 0.909153; fixed; Ensembl ENSG00000115415; hgnc STAT1
- STAT1D (observed): symbol Stat1Pex; initial 0; fixed
- SOCS1 (observed): symbol Socs1ex; initial 0.117926; fixed; Ensembl ENSG00000185338; hgnc SOCS1
- RSNC (observed): symbol RSNCex; initial 1.00727; fixed
- RSPNC (observed): symbol RSPNCex; fixed

Rules and equations
- Stat1ex = 3 * (Stat1U + Stat1Pd) / 4 + (Stat1Un + Stat1Pdn) / 4
- Stat1Pex = (3 * Stat1Pd + Stat1Pdn) / 4 * scale_Stat1Pex
- Socs1ex = mRNA * scale_Socs1ex
- RSNCex = (Stat1Un + Stat1Pdn) / (Stat1U + Stat1Pd)
- RSPNCex = Stat1Pdn / max(1e-15, Stat1Pd)
- d(Ifng)/dt = -k0 * Ifng - k1 * Ifng * Ir + k2 * II
- d(II)/dt = k1 * Ifng * Ir - k2 * II
- d(d1)/dt = 4 * (II - d1) / taud
- d(d2)/dt = 4 * (d1 - d2) / taud
- d(d3)/dt = 4 * (d2 - d3) / taud
- d(d4)/dt = 4 * (d3 - d4) / taud
- d(Stat1Pd)/dt = k4 * II * Stat1U / (1 + k14 * j4) - k6 * Stat1Pd
- d(Stat1Pdn)/dt = 3 * k6 * Stat1Pd - k5 * Stat1Pdn
- d(i1)/dt = 4 * (Stat1Pdn - i1) / tau
- d(i2)/dt = 4 * (i1 - i2) / tau
- d(i3)/dt = 4 * (i2 - i3) / tau
- d(i4)/dt = 4 * (i3 - i4) / tau
- d(j1)/dt = 4 * (mRNA - j1) / tauj
- d(j2)/dt = 4 * (j1 - j2) / tauj
- d(j3)/dt = 4 * (j2 - j3) / tauj
- d(j4)/dt = 4 * (j3 - j4) / tauj
- d(Ir)/dt = -k1 * Ifng * Ir + k2 * II
- d(Stat1U)/dt = k3 * d4 - k11 * Stat1U + k12 * Stat1Un / 3 - k4 * II * Stat1U / (1 + k14 * j4)
- d(Stat1Un)/dt = 3 * k11 * Stat1U - k12 * Stat1Un + k5 * Stat1Pdn
- d(mRNA)/dt = k13 + k9 * i4 - k10 * mRNA

Parameters
k0 = 0.00399946; k1 = 0.0231057; k2 = 0.0422019; k3 = 10.3153; k4 = 50.4962; k5 = 0.839496; k6 = 0.965946; k9 (k7) = 0.113424; k10 (k8) = 0.0117084; k11 (k9) = 0.0567402; k12 (k10) = 0.219033; k13 (k11) = 0.00477674
k14 (k12) = 1.16416; taud = 200.965; tau = 37.0745; tauj = 228.074; scale_Stat1Pex (WB_STAT1D) = 12.1866; scale_Socs1ex (PCR_SOCS1) = 0.566011

This is js_psc100_rationeu_1e8 (BioModels BIOMD0000000585, file PSC_100.xml).

Publication: doi:10.1371/journal.pcbi.1002815

This model can be used to recreate the upper rows of Fig. S1 from the supplementary material of the following publication:
Rateitschak K, Winter F, Lange F, Jaster R, Wolkenhauer O (2012) Parameter Identifiability and Sensitivity Analysis Predict Targets for Enhancement of STAT1 Activity in Pancreatic Cancer and Stellate Cells
PLoS Computational Biology 8: e1002815 DOI: 10.1371/journal.pcbi.1002815
experimental conditions: IFNgamma = 100ng/ml